# DELESSERT_1C4WP/C24WP_DN

Organism: Arabidopsis thaliana
Source: PlantGSEA

Repressed in 1C4WPvsC24WP (TableS4 PubmedID:16115070)

Genes (65):
- ACD6 (ankyrin repeat family protein)
- AGC2-1 (AGC (cAMP-dependent, cGMP-dependent and protein kinase C) kinase family protein)
- ALDH7B4 (aldehyde dehydrogenase 7B4)
- ANK (ankyrin)
- ANNAT1 (annexin 1)
- AOX1D (alternative oxidase 1D)
- ASA1 (anthranilate synthase alpha subunit 1)
- AT1G23850 (uncharacterized protein)
- AT1G49050 (Eukaryotic aspartyl protease family protein)
- AT1G52780 (PII, uridylyltransferase (DUF2921))
- AT1G55450 (S-adenosyl-L-methionine-dependent methyltransferases superfamily protein)
- AT2G29430 (coiled-coil protein (DUF572))
- AT2G39210 (Major facilitator superfamily protein)
- AT2G41730 (calcium-binding site protein)
- AT5G05750 (DNAJ heat shock N-terminal domain-containing protein)
- AT5G10760 (Eukaryotic aspartyl protease family protein)
- AT5G19250 (Glycoprotein membrane precursor GPI-anchored)
- AT5G35735 (Auxin-responsive family protein)
- AT5G42530 (uncharacterized protein)
- AT5G42740 (Sugar isomerase (SIS) family protein)
- BCAT-2 (branched-chain amino acid transaminase 2)
- BCB (blue-copper-binding protein)
- BCS1 (cytochrome BC1 synthesi)
- BGL2 (beta-1,3-glucanase 2)
- BGLU18 (beta glucosidase 18)
- CBP60G (Cam-binding protein 60-like G)
- CP33 (chloroplast RNA-binding protein 33)
- CYP71A13 (cytochrome P450 family 71 polypeptide)
- DMR6 (2-oxoglutarate (2OG) and Fe(II)-dependent oxygenase superfamily protein)
- DUR3 (urea-proton symporter DEGRADATION OF UREA 3 (DUR3))
- FLOT1 (SPFH/Band 7/PHB domain-containing membrane-associated protein family)
- GRP-3 (glycine-rich protein 3)
- GSTF2 (glutathione S-transferase PHI 2)
- GSTF3 (glutathione S-transferase F3)
- GSTF6 (glutathione S-transferase 6)
- GSTF7 (glutathione S-transferase 7)
- GSTU7 (glutathione S-transferase tau 7)
- HPL1 (hydroperoxide lyase 1)
- IGMT5 (O-methyltransferase family protein)
- Kin3 (Protein kinase superfamily protein)
- LOX3 (lipoxygenase 3)
- LTI78 (low-temperature-responsive protein 78 (LTI78) / desiccation-responsive protein 29A (RD29A))
- LTP3 (lipid transfer protein 3)
- LTP4 (lipid transfer protein 4)
- MDHAR (monodehydroascorbate reductase)
- MEKK3 (MAPK/ERK kinase kinase 3)
- NAC102 (NAC domain containing protein 102)
- PAB8 (poly(A) binding protein 8)
- PAL1 (PHE ammonia lyase 1)
- PEN3
- PNP-A (plant natriuretic peptide A)
- PR1 (pathogenesis-related protein 1)
- PR5 (pathogenesis-related protein 5)
- Prx37 (Peroxidase superfamily protein)
- PUB23 (plant U-box 23)
- RD22 (BURP domain-containing protein)
- RLK (receptor-like kinase)
- SAP7 (A20/AN1-like zinc finger family protein)
- SDR3 (NAD(P)-binding Rossmann-fold superfamily protein)
- STP1 (sugar transporter 1)
- WAK2 (wall-associated kinase 2)
- WRKY33 (WRKY DNA-binding protein 33)
- WRKY54 (WRKY DNA-binding protein 54)
- WRKY70 (WRKY DNA-binding protein 70)
- YKT61 (SNARE-like superfamily protein)

Collection: Literature
